A drug

Properties
* Formula: C24H28N2O3
* Exact mass: 392.2100
* Mol weight: 392.49

Efficacy
* Antidysuria, alpha1-Adrenergic receptor antagonist

Targets
* ADRA1

Pathways of the targets
* Calcium signaling pathway (hsa04020)
* Neuroactive ligand-receptor interaction (hsa04080)
* Vascular smooth muscle contraction (hsa04270)
* Salivary secretion (hsa04970)

Class
* Cardiovascular agent
* DG01466  Adrenergic receptor antagonist
* DG01465  alpha-Adrenergic receptor antagonist
* DG01457  alpha1-Adrenergic receptor antagonist

The drug described above: Naftopidil (JP18/INN)
KEGG drug D01674
Also called: Flivas (TN)

Classification
* Therapeutic category of drugs in Japan > 2  Agents affecting individual organs > 25  Urogenital and anal organ agents > 259  Miscellaneous > 2590  Miscellaneous
* Drug groups > Cardiovascular agent > DG01466  Adrenergic receptor antagonist > DG01465  alpha-Adrenergic receptor antagonist > DG01457  alpha1-Adrenergic receptor antagonist
* Target-based classification of drugs > G Protein-coupled receptors > Rhodopsin family > Adrenaline > ADRA1
* Drugs listed in the Japanese Pharmacopoeia > Chemicals

Comment
* Therapeutic category: 2590
* Product: D01674<JP>

Cross-references
* CAS: 57149-07-2
* PubChem: 7848737
* LigandBox: D01674
* NIKKAJI: J82.340F
